iBsu1103 (BioModels MODEL2408030002): Amino Acids and Derivatives (part 2 of 2)
Organism: an unnamed organism
194 reactions and 159 genes.

97. (5-Glutamyl)-peptide:amino-acid 5-glutamyltransferase (rxn02792), EC 2.3.2.2
   L Glutamate + H+_H + 3 Cyano L alanine → H2O_H2O + CO2_CO2 + gamma Glutamyl beta aminopropiononitrile  (cytosol)
   Genes: MUY_01429

98. (S)-3-Hydroxyisobutyryl-CoA hydro-lyase (rxn02949), EC 4.2.1.17
   H2O_H2O + 2 Methylprop 2 enoyl CoA ⇌ (S) 3 Hydroxyisobutyryl CoA  (cytosol)
   Genes: MUY_03139

99. (S)-3-Hydroxy-3-methylglutaryl-CoA hydro-lyase (rxn01504), EC 4.2.1.18
   (S) 3 Hydroxy 3 methylglutaryl CoA ⇌ H2O_H2O + 3 Methylglutaconyl CoA  (cytosol)
   Genes: MUY_02178

100. 3-Methylcrotonoyl-CoA:carbon-dioxide ligase (ADP-forming) (rxn02889), EC 6.4.1.4
   ATP_C10H13N5O13P3 + HCO3 + 3 Methylcrotonyl CoA ⇌ ADP_C10H13N5O10P2 + Orthophosphate_HO4P + H+_H + 3 Methylglutaconyl CoA  (cytosol)
   Genes: MUY_02177 and MUY_02180 and MUY_02181

101. L-amino acid ligase (Gly-Met) (rxn09907)
   ATP_C10H13N5O13P3 + Glycine_C2H5NO2 + L Methionine ⇌ ADP_C10H13N5O10P2 + Orthophosphate_HO4P + H+_H + Gly Met  (cytosol)

102. ATP:L-arginine N-phosphotransferase (rxn00396), EC 2.7.3.3
   ATP_C10H13N5O13P3 + L Arginine ⇌ ADP_C10H13N5O10P2 + H+_H + L Arginine phosphate  (cytosol)

103. 2,3-diketo-5-methylthiopentyl-1-phosphate enolase (rxn05105), EC 3.1.3.77
   H+_H + 2 Hydroxy 3 keto 5 methylthiopentenyl 1 phosphate → 2,3 Diketo 5 methylthiopentyl 1 phosphate  (cytosol)
   Genes: MUY_01521

104. p-Cumic alcohol:NADP+ oxidoreductase (rxn01868), EC 1.2.1.8
   H2O_H2O + NADP+_C21H26N7O17P3 + Betaine aldehyde ⇌ NADPH_C21H27N7O17P3 + 2 H+_H + Betaine_C5H11NO2  (cytosol)
   Genes: MUY_03400

105. p-cumic alcohol:NAD+ oxidoreductase (rxn01867), EC 1.2.1.8
   H2O_H2O + NAD+_C21H26N7O14P2 + Betaine aldehyde ⇌ NADH_C21H27N7O14P2 + 2 H+_H + Betaine_C5H11NO2  (cytosol)
   Genes: MUY_03400

106. S-Adenosyl-L-methionine carboxy-lyase (rxn00127), EC 4.1.1.50
   S Adenosyl L methionine + H+_H → CO2_CO2 + S Adenosylmethioninamine  (cytosol)
   Genes: MUY_03194

107. S-Adenosylmethioninamine:putrescine 3-aminopropyltransferase (rxn02061), EC 2.5.1.16
   Spermidine_C7H22N3 + S Adenosylmethioninamine ⇌ H+_H + 5' Methylthioadenosine + Spermine_C10H30N4  (cytosol)
   Genes: MUY_04113

108. Shikimate:NADP+ 5-oxidoreductase (rxn01740), EC 1.1.1.25
   NADP+_C21H26N7O17P3 + Shikimate_C7H9O5 ⇌ NADPH_C21H27N7O17P3 + H+_H + 3 Dehydroshikimate  (cytosol)
   Genes: MUY_02832

109. 1-(2-Carboxyphenylamino)-1-deoxy-D-ribulose-5-phosphate (rxn02507), EC 4.1.1.48
   H+_H + 1 (2 Carboxyphenylamino) 1' deoxy D ribulose 5' phosphate → H2O_H2O + CO2_CO2 + Indoleglycerol phosphate  (cytosol)
   Genes: MUY_02471

110. (1S,2R)-1-C-(indol-3-yl)glycerol 3-phosphate (rxn01682), EC 4.1.2.8
   Indoleglycerol phosphate ⇌ D Glyceraldehyde 3 phosphate + Indole_C8H7N  (cytosol)
   Genes: MUY_02468 and MUY_02469

111. L-Serine hydro-lyase (adding indoleglycerol-phosphate) (rxn01964), EC 4.2.1.20
   L Serine + Indoleglycerol phosphate ⇌ H2O_H2O + L Tryptophan + D Glyceraldehyde 3 phosphate  (cytosol)
   Genes: MUY_02468 and MUY_02469

112. L-Cystathionine Lysteine-lyase (deaminating) (rxn00742), EC 4.4.1.1
   H2O_H2O + Cystathionine_C7H14N2O4S → NH3_H4N + L Cysteine + 2 Oxobutanoate  (cytosol)
   Genes: MUY_02990

113. L-Cysteine L-homocysteine-lyase (deaminating) (rxn00566), EC 4.4.1.1
   H2O_H2O + L Cysteine → NH3_H4N + Pyruvate_C3H3O3 + Hydrogen sulfide  (cytosol)
   Genes: MUY_01355

114. O3-Acetyl-L-serine acetate-lyase (adding hydrogen sulfide) (rxn00649), EC 2.5.1.47
   Hydrogen sulfide + O Acetyl L serine → Acetate_C2H3O2 + H+_H + L Cysteine  (cytosol)
   Genes: (MUY_03292) or (MUY_00079)

115. N6-Acetyl-LL-2,6-diaminoheptanedioate amidohydrolase (rxn01972), EC 3.5.1.47
   H2O_H2O + N6 Acetyl LL 2,6 diaminoheptanedioate ⇌ Acetate_C2H3O2 + LL 2,6 Diaminoheptanedioate  (cytosol)
   Genes: MUY_01639

116. LL-2,6-Diaminoheptanedioate 2-epimerase (rxn01974), EC 5.1.1.7
   LL 2,6 Diaminoheptanedioate ⇌ meso 2,6 Diaminoheptanedioate  (cytosol)
   Genes: MUY_03520

117. N-Succinyl-LL-2,6-diaminoheptanedioate amidohydrolase (rxn01973), EC 3.5.1.18
   H2O_H2O + N Succinyl LL 2,6 diaminoheptanedioate ⇌ Succinate_C4H4O4 + LL 2,6 Diaminoheptanedioate  (cytosol)
   Genes: MUY_04164

118. O-Succinyl-L-homoserine succinate-lyase (adding cysteine) (rxn01816), EC 2.5.1.48
   Succinate_C4H4O4 + H+_H + Cystathionine_C7H14N2O4S ⇌ L Cysteine + O Succinyl L homoserine  (cytosol)
   Genes: MUY_01354

119. cysteine synthase (Thiosulfate) (rxn05733), EC 4.2.99.8
   Thiosulfate_O3S2 + O Acetyl L serine + trdrd_C6H9NO2R2S2 ⇌ Acetate_C2H3O2 + Sulfite_HO3S + L Cysteine + trdox_C6H7NO2R2S2  (cytosol)
   Genes: (MUY_00079) or (MUY_03292)

120. N2-Acetyl-L-ornithine amidohydrolase (rxn00469), EC 3.5.1.14
   H2O_H2O + N Acetylornithine ⇌ Acetate_C2H3O2 + L Ornithine  (cytosol)
   Genes: (MUY_02355) or (MUY_01133)

121. Ornithine_Decarboxylase (rxn40015), EC 4.1.1.17
   H+_H + L Ornithine → CO2_CO2 + Putrescine_C4H14N2  (cytosol)

122. Putrescine_Transaminase (rxn40014), EC 2.6.1.29
   2 Oxoglutarate + Putrescine_C4H14N2 → 4 Aminobutanal + L Glutamate  (cytosol)

123. O succinylhomoserine lyase L cysteine (rxn40045), EC 4.2.99.9
   L Cysteine + O Succinyl L homoserine → Cystathionine_C7H14N2O4S + H+_H + Succinate_C4H4O4  (cytosol)

124. Cystathionine L-homocysteine-lyase (deaminating) (rxn00950), EC 4.4.1.8
   H2O_H2O + Cystathionine_C7H14N2O4S → NH3_H4N + Pyruvate_C3H3O3 + L Homocysteine  (cytosol)
   Genes: MUY_01355

125. S-(5-deoxy-D-ribos-5-yl)-L-homocysteine homocysteine-lyase (rxn05958), EC 4.4.1.21
   S Ribosyl L homocysteine ⇌ L Homocysteine + (S) 4,5 dihydroxypentan 2,3 dione  (cytosol)
   Genes: MUY_03362

126. L-Serine hydro-lyase (adding homocysteine) (rxn00953), EC 4.2.1.22
   L Serine + L Homocysteine ⇌ H2O_H2O + Cystathionine_C7H14N2O4S  (cytosol)
   Genes: MUY_02991

127. Phosphoenolpyruvate:D-erythrose-4-phosphate (rxn01332), EC 2.5.1.54
   H2O_H2O + Phosphoenolpyruvate_C3H3O6P + D Erythrose 4 phosphate → Orthophosphate_HO4P + H+_H + 2 Dehydro 3 deoxy D arabino heptonate 7 phosphate  (cytosol)
   Genes: MUY_03268

128. 2-Dehydro-3-deoxy-D-arabino-heptonate 7-phosphate phosphate-lyase (rxn02212), EC 4.2.3.4
   2 Dehydro 3 deoxy D arabino heptonate 7 phosphate → Orthophosphate_HO4P + H+_H + 3 Dehydroquinate  (cytosol)
   Genes: MUY_02475

129. 3-Dehydroquinate hydro-lyase (rxn02213), EC 4.2.1.10
   3 Dehydroquinate → H2O_H2O + 3 Dehydroshikimate  (cytosol)
   Genes: (MUY_00965) or (MUY_02689)

130. Phosphoribosyl-ATP pyrophosphohydrolase (rxn02834), EC 3.6.1.31
   H2O_H2O + Phosphoribosyl ATP → Pyrophosphate_H2O7P2 + Phosphoribosyl AMP  (cytosol)
   Genes: MUY_03865

131. O-Phospho-L-homoserine phospho-lyase (adding water) (rxn01069), EC 4.2.3.1
   H2O_H2O + O Phospho L homoserine → Orthophosphate_HO4P + H+_H + L Threonine  (cytosol)
   Genes: MUY_03534

132. rxn07434, EC 1.2.4.4
   Thiamin diphosphate + H+_H + (S) 3 Methyl 2 oxopentanoic acid → CO2_CO2 + 2 Methyl 1 hydroxybutyl ThPP  (cytosol)
   Genes: MUY_02649 and MUY_02650

133. 3-Isopropylmalate:NAD+ oxidoreductase (rxn03062), EC 1.1.1.85
   NAD+_C21H26N7O14P2 + (2R,3S) 3 Isopropylmalate ⇌ NADH_C21H27N7O14P2 + H+_H + (2S) 2 Isopropyl 3 oxosuccinate  (cytosol)
   Genes: MUY_03098

134. 2-Oxo-4-methyl-3-carboxypentanoate decarboxylation (rxn01208)
   H+_H + (2S) 2 Isopropyl 3 oxosuccinate → CO2_CO2 + 4 Methyl 2 oxopentanoate  (cytosol)
   Genes: MUY_03098

135. 2-phenylacetamide amidohydrolase (rxn01843), EC 3.5.1.4
   H2O_H2O + H+_H + 2 Phenylacetamide ⇌ NH3_H4N + Phenyl acetate  (cytosol)
   Genes: MUY_01519

136. L-Aspartate ammonia-lyase (rxn00347), EC 3.5.1.38
   L Aspartate ⇌ NH3_H4N + Fumarate_C4H2O4  (cytosol)
   Genes: MUY_04289

137. L_aspartate ammonia_lyase (fumarate_forming) (rxn00058), EC 4.3.1.1
   L Aspartate ⇌ NH3_H4N + Fumarate_C4H2O4 + H+_H  (cytosol)
   Genes: MUY_00507

138. Prephenate hydro-lyase (decarboxylating) (rxn01000), EC 4.2.1.51
   H+_H + Prephenate_C10H8O6 → H2O_H2O + CO2_CO2 + Phenylpyruvate_C9H7O3  (cytosol)
   Genes: MUY_03056

139. ATP:L-methione S-adenosyltransferase (rxn00126), EC 2.5.1.6
   H2O_H2O + ATP_C10H13N5O13P3 + L Methionine → Orthophosphate_HO4P + Pyrophosphate_H2O7P2 + S Adenosyl L methionine  (cytosol)
   Genes: MUY_03347

140. S-Adenosyl-L-methionine:L-homocysteine S-methyltransferase (rxn00452), EC 2.1.1.10
   S Adenosyl L methionine + L Homocysteine → S Adenosyl L homocysteine + L Methionine + H+_H  (cytosol)
   Genes: MUY_00238

141. S-Adenosyl-L-homocysteine hydrolase (rxn00141), EC 3.3.1.1
   H2O_H2O + S Adenosyl L homocysteine ⇌ L Homocysteine + Adenosine_C10H13N5O4  (cytosol)

142. 5-Methyltetrahydrofolate:L-homocysteine S-methyltransferase (rxn00693), EC 2.1.1.13
   L Homocysteine + 5 Methyltetrahydrofolate ⇌ L Methionine + Tetrahydrofolate_C19H21N7O6  (cytosol)
   Genes: (MUY_01489) or (MUY_04332)

143. L-methionine R-oxide reductase (trdrd) (rxn09940)
   trdrd_C6H9NO2R2S2 + L methionine R oxide ⇌ H2O_H2O + L Methionine + trdox_C6H7NO2R2S2  (cytosol)
   Genes: MUY_02362

144. O-Succinyl-L-homoserine succinate-lyase (adding cysteine) (rxn00740), EC 2.5.1.48
   H2O_H2O + O Succinyl L homoserine → NH3_H4N + Succinate_C4H4O4 + H+_H + 2 Oxobutanoate  (cytosol)
   Genes: MUY_01354

145. (S)-3-Hydroxytetradecanoyl-CoA:NAD+ oxidoreductase (rxn06777), EC 1.1.1.35
   NAD+_C21H26N7O14P2 + (S) 3 Hydroxytetradecanoyl CoA ⇌ NADH_C21H27N7O14P2 + H+_H + 3 Oxotetradecanoyl CoA  (cytosol)
   Genes: MUY_03592

146. L-Arogenate hydro-lyase (decarboxylating) (rxn00490), EC 4.2.1.51
   H+_H + L Arogenate → H2O_H2O + CO2_CO2 + L Phenylalanine  (cytosol)

147. L-methionine:oxidized-thioredoxin S-oxidoreductase (rxn06077), EC 1.8.4.13
   H2O_H2O + L Methionine + trdox_C6H7NO2R2S2 ⇌ L Methionine S oxide + trdrd_C6H9NO2R2S2  (cytosol)
   Genes: MUY_02363

148. adenosine 3',5'-bisphosphate,sulfite:oxidized-thioredoxin oxidoreductase (rxn05239), EC 1.8.4.8
   3' Phosphoadenylyl sulfate + trdrd_C6H9NO2R2S2 → Adenosine 3',5' bisphosphate + Sulfite_HO3S + trdox_C6H7NO2R2S2  (cytosol)
   Genes: (MUY_01788) or (MUY_02193)

149. L-aspartate:L-glutamine amido-ligase (AMP-forming) (rxn00416), EC 6.3.5.4
   H2O_H2O + ATP_C10H13N5O13P3 + L Aspartate + L Glutamine → Pyrophosphate_H2O7P2 + AMP_C10H13N5O7P + L Glutamate + L Asparagine  (cytosol)
   Genes: (MUY_01226) or (MUY_03345)

150. L-Asparagine amidohydrolase (rxn00342), EC 3.5.1.1
   H2O_H2O + L Asparagine → NH3_H4N + L Aspartate  (cytosol)
   Genes: MUY_04290

151. L-Aspartate:2-oxoglutarate aminotransferase (rxn01270), EC 2.6.1.57
   Oxaloacetate_C4H2O5 + L Arogenate ⇌ L Aspartate + Prephenate_C10H8O6  (cytosol)
   Genes: MUY_02467

152. Prephenate:NAD+ oxidoreductase(decarboxylating) (rxn01268), EC 1.3.1.12
   NAD+_C21H26N7O14P2 + Prephenate_C10H8O6 → NADH_C21H27N7O14P2 + CO2_CO2 + 3 (4 Hydroxyphenyl)pyruvate  (cytosol)
   Genes: MUY_02466

153. Tryptophanase L tryptophan (rxn40024), EC 4.1.99.1
   H2O_H2O + L Tryptophan ⇌ Indole_C8H7N + NH3_H4N + Pyruvate_C3H3O3  (cytosol)

154. L-Serine hydro-lyase (adding indoleglycerol-phosphate) (rxn00474), EC 4.2.1.20
   L Serine + Indole_C8H7N ⇌ H2O_H2O + L Tryptophan  (cytosol)
   Genes: MUY_02468 and MUY_02469

155. D-O-Phosphoserine phosphohydrolase (rxn02046), EC 3.1.3.3
   H2O_H2O + D O Phosphoserine → Orthophosphate_HO4P + H+_H + D Serine  (cytosol)
   Genes: MUY_00542

156. Phosphoenolpyruvate:3-phosphoshikimate (rxn02476), EC 2.5.1.19
   Phosphoenolpyruvate_C3H3O6P + Shikimate 3 phosphate ⇌ Orthophosphate_HO4P + 5 O (1 Carboxyvinyl) 3 phosphoshikimate  (cytosol)
   Genes: MUY_02465

157. 5-O-(1-Carboxyvinyl)-3-phosphoshikimate phosphate-lyase (rxn01255), EC 4.2.3.5
   5 O (1 Carboxyvinyl) 3 phosphoshikimate → Orthophosphate_HO4P + H+_H + Chorismate_C10H8O6  (cytosol)
   Genes: MUY_02476

158. Chorismate pyruvatemutase (rxn01256), EC 5.4.99.5
   Chorismate_C10H8O6 → Prephenate_C10H8O6  (cytosol)
   Genes: (MUY_02474) or (MUY_03057) or (MUY_03268)

159. D serine deaminase (rxn00166), EC 4.3.1.18
   D Serine → NH3_H4N + Pyruvate_C3H3O3  (cytosol)

160. (2S,3S)-3-Hydroxy-2-methylbutanoyl-CoA hydro-liase (rxn02934), EC 4.2.1.17
   (2S,3S) 3 Hydroxy 2 methylbutanoyl CoA ⇌ H2O_H2O + 2 Methylbut 2 enoyl CoA  (cytosol)
   Genes: MUY_03139

161. Acetamide amidohydrolase (rxn00231), EC 3.5.1.4
   H2O_H2O + Acetamide_C2H5NO → NH3_H4N + Acetate_C2H3O2  (cytosol)
   Genes: MUY_01519

162. Isochorismate pyruvate-hydrolase (rxn02177), EC 3.3.2.1
   H2O_H2O + Isochorismate_C10H8O6 → Pyruvate_C3H3O3 + 2,3 Dihydro 2,3 dihydroxybenzoate  (cytosol)
   Genes: MUY_04035

163. L-O-Phosphoserine phosphohydrolase (rxn00420), EC 3.1.3.3
   H2O_H2O + phosphoserine_C3H7NO6P → Orthophosphate_HO4P + L Serine + H+_H  (cytosol)
   Genes: MUY_00542

164. serine O-acetyltransferase (rxn00423), EC 2.3.1.30
   Acetyl CoA + L Serine → CoA_C21H33N7O16P3S + O Acetyl L serine  (cytosol)
   Genes: MUY_00100

165. L-serine ammonia-lyase (rxn00165), EC 4.3.1.17
   L Serine → NH3_H4N + Pyruvate_C3H3O3  (cytosol)
   Genes: MUY_01816 and MUY_01817

166. purine_nucleoside ribohydrolase (rxn00045), EC 3.2.2.1
   Guanosine_C10H13N5O5 + H2O_H2O → D Ribose + Guanine_C5H5N5O  (cytosol)
   Genes: MUY_00783

167. purine_nucleoside ribohydrolase (rxn00072), EC 3.2.2.1
   Xanthosine_C10H12N4O6 + H2O_H2O → D Ribose + Xanthine_C5H4N4O2  (cytosol)
   Genes: MUY_00783

168. histidinol_dehydrogenase (rxn40013), EC 1.1.1.23
   H2O_H2O + L Histidinol + 2 NAD+_C21H26N7O14P2 → 3 H+_H + L Histidine + 2 NADH_C21H27N7O14P2  (cytosol)
   Genes: MUY_03870

169. Histidyl tRNA synthetase (rxn40012), EC 6.1.1.21
   ATP_C10H13N5O13P3 + L Histidine + tRNA His R → AMP_C10H13N5O7P + L Histidyl tRNA His + Pyrophosphate_H2O7P2  (cytosol)
   Genes: MUY_03020

170. phospho-L-threonine phosphatase (periplasmic) (rxn09212)
   H2O_H2O + L Threonine O 3 phosphate → Orthophosphate_HO4P + H+_H + L Threonine  (cytosol)

171. L-threonine ammonia-lyase (rxn00737), EC 4.3.1.19
   L Threonine → NH3_H4N + 2 Oxobutanoate  (cytosol)
   Genes: MUY_02376

172. alanyl aminopeptidase cys gly (rxn40033), EC 3.4.11.2
   Cys Gly + H2O_H2O → L Cysteine + Glycine_C2H5NO2  (cytosol)

173. Tryptophanyl tRNA synthetase (rxn40023), EC 6.1.1.2
   ATP_C10H13N5O13P3 + tRNA Trp R + L Tryptophan → AMP_C10H13N5O7P + Pyrophosphate_H2O7P2 + L Tryptophanyl tRNA Trp  (cytosol)
   Genes: MUY_01291

174. Imidazole-glycerol-3-phosphate synthase (rxn03135), EC 2.4.2.-, 4.1.3.-, 4.3.2.10
   L Glutamine + N (5' Phospho D 1' ribulosylformimino) 5 amino 1 (5'' phospho D ribosyl) 4 imidazolecarboxamide → L Glutamate + H+_H + D erythro 1 (Imidazol 4 yl)glycerol 3 phosphate + 1 (5' Phosphoribosyl) 5 amino 4 imidazolecarboxamide  (cytosol)
   Genes: MUY_03866 and MUY_03868

175. D-erythro-1-(Imidazol-4-yl)glycerol 3-phosphate hydro-lyase (rxn02473), EC 4.2.1.19
   D erythro 1 (Imidazol 4 yl)glycerol 3 phosphate → H2O_H2O + 3 (Imidazol 4 yl) 2 oxopropyl phosphate  (cytosol)
   Genes: MUY_03869

176. L-glutamate 5-semialdehyde dehydratase (spontaneous) (rxn02374)
   L Glutamate 5 semialdehyde → H2O_H2O + H+_H + (S) 1 Pyrroline 5 carboxylate  (cytosol)

177. dihydroxy-acid dehydratase (2,3-dihydroxy-3-methylpentanoate) (rxn09889), EC 4.2.1.9
   2,3 Dihydroxy 3 methylpentanoate → H2O_H2O + (3R) 3 Methyl 2 oxopentanoic acid  (cytosol)
   Genes: MUY_02387

178. Isoleucyl tRNA synthetase (rxn40021), EC 6.1.1.5
   ATP_C10H13N5O13P3 + L Isoleucine + tRNA Ile R → AMP_C10H13N5O7P + L Isoleucyl tRNA Ile + Pyrophosphate_H2O7P2  (cytosol)
   Genes: MUY_01772

179. 1,2-dihydroxy-5-(methylthio)pent-1-en-3-one:oxygen oxidoreductase (rxn05091), EC 1.13.11.53
   Oxygen_O2 + 1,2 Dihydroxy 5 (methylthio)pent 1 en 3 one ⇌ Formate_CHO2 + CO_CHO + 3 (Methylthio)propionic acid  (cytosol)
   Genes: MUY_01523

180. 2-Methylpropanoyl-CoA:oxygen 2,3-oxidoreductase (rxn01923), EC 1.3.99.2
   Oxygen_O2 + 2 2 Methylpropanoyl CoA → 2 H2O_H2O + 2 2 Methylprop 2 enoyl CoA  (cytosol)
   Genes: MUY_04104

181. N-(5'-Phospho-D-ribosylformimino)-5-amino-1- (rxn03175), EC 5.3.1.16
   5 (5 Phospho D ribosylaminoformimino) 1 (5 phosphoribosyl) imidazole 4 carboxamide ⇌ N (5' Phospho D 1' ribulosylformimino) 5 amino 1 (5'' phospho D ribosyl) 4 imidazolecarboxamide  (cytosol)
   Genes: MUY_03867

182. 3-Methylbutanoyl-CoA:(acceptor) 2,3-oxidoreductase (rxn02866), EC 1.3.99.3
   FADH2_C27H33N9O15P2 + 3 Methylcrotonyl CoA → FAD_C27H31N9O15P2 + 3 Methylbutanoyl CoA  (cytosol)
   Genes: MUY_02183

183. 1-(5-Phospho-D-ribosyl)-ATP:pyrophosphate phosphoribosyl-transferase (rxn00789), EC 2.4.2.17
   ATP_C10H13N5O13P3 + 5 Phospho alpha D ribose 1 diphosphate → Pyrophosphate_H2O7P2 + Phosphoribosyl ATP  (cytosol)
   Genes: MUY_03871 and MUY_03872

184. (S)-3-Hydroxy-3-methylglutaryl-CoA acetoacetate-lyase (rxn00991), EC 4.1.3.4
   (S) 3 Hydroxy 3 methylglutaryl CoA ⇌ Acetyl CoA + Acetoacetate_C4H5O3  (cytosol)
   Genes: MUY_02179

185. N-(5-Phospho-D-ribosyl)anthranilate:pyrophosphate (rxn00791), EC 2.4.2.18
   Anthranilate_C7H6NO2 + 5 Phospho alpha D ribose 1 diphosphate → Pyrophosphate_H2O7P2 + N (5 Phospho D ribosyl)anthranilate  (cytosol)
   Genes: MUY_02472

186. N-(5-Phospho-beta-D-ribosyl)anthranilate ketol-isomerase (rxn02508), EC 5.3.1.24
   N (5 Phospho D ribosyl)anthranilate ⇌ 1 (2 Carboxyphenylamino) 1' deoxy D ribulose 5' phosphate  (cytosol)
   Genes: MUY_02470

187. Succinyl-CoA:L-homoserine O-succinyltransferase (rxn01304), EC 2.3.1.46
   Succinyl CoA + L Homoserine → CoA_C21H33N7O16P3S + O Succinyl L homoserine  (cytosol)
   Genes: MUY_02393

188. (S)-2-methylbutanoyl-CoA:oxygen 2,3-oxidoreductase (rxn02268), EC 1.3.99.2
   Oxygen_O2 + 2 2 Methylbutanoyl CoA → 2 H2O_H2O + 2 2 Methylbut 2 enoyl CoA  (cytosol)
   Genes: MUY_04104

189. 6-Amino-2-oxohexanoate cyclation (rxn02916)
   6 Amino 2 oxohexanoate → H2O_H2O + H+_H + 1,2 Didehydropiperidine 2 carboxylate  (cytosol)

190. 2-Aminoadipate 6-semialdehyde (rxn01664), EC 1.4.1.18
   2 Aminomalonate semialdehyde → H2O_H2O + H+_H + 2,3,4,5 Tetrahydropyridine 2 carboxylate  (cytosol)

191. rxn03012, EC 3.5.99.-
   L 2 Amino 6 oxoheptanedioate → H2O_H2O + H+_H + 2,3,4,5 Tetrahydrodipicolinate  (cytosol)

192. Valyl tRNA synthetase (rxn40022), EC 6.1.1.9
   ATP_C10H13N5O13P3 + tRNA Val R + L Valine → AMP_C10H13N5O7P + Pyrophosphate_H2O7P2 + L Valyl tRNA Val  (cytosol)
   Genes: MUY_03077

193. Leucyl tRNA synthetase (rxn40025), EC 6.1.1.4
   ATP_C10H13N5O13P3 + L Leucine + tRNA Leu R → AMP_C10H13N5O7P + L Leucyl tRNA Leu + Pyrophosphate_H2O7P2  (cytosol)
   Genes: MUY_03323

194. tyrosyl tRNA synthetase (rxn40032), EC 6.1.1.1
   ATP_C10H13N5O13P3 + tRNA Tyr R + L Tyrosine → AMP_C10H13N5O7P + Pyrophosphate_H2O7P2 + L Tyrosyl tRNA Tyr  (cytosol)
   Genes: MUY_00709